MNXR194101: oxazoline synthase

Reaction: (S,S)-2-(C-substituted-aminomethyl)-4-acyl-2-oxazoline-[protein] + ADP + phosphate = L-amino acyl-L-seryl-[protein] + ATP
Not balanced or not checked.
Compounds:
- (S,S)-2-(C-substituted-aminomethyl)-4-acyl-2-oxazoline-[protein] (MNXM1134981; rheaG:16318)
- ADP (MNXM40333; chebi:456216), C10H12N5O10P2, charge -3, SMILES NC1=NC=NC2=C1N=CN2[C@@H]1O[C@H](COP(=O)([O-])OP(=O)([O-])[O-])[C@@H](O)[C@H]1O
- phosphate (MNXM9; chebi:43474), HO4P, charge -2, SMILES [H]OP(=O)([O-])[O-]
- L-amino acyl-L-seryl-[protein] (MNXM1134987; rheaG:16324)
- ATP (MNXM3; chebi:30616), C10H12N5O13P3, charge -4, SMILES NC1=NC=NC2=C1N=CN2[C@@H]1O[C@H](COP(=O)([O-])OP(=O)([O-])OP(=O)([O-])[O-])[C@@H](O)[C@H]1O
EC numbers: 6.2.2.2 (oxazoline synthase)

The same reaction in each source database:
- Rhea 63340: L-amino acyl-L-seryl-[protein] + ATP = (S,S)-2-(C-substituted-aminomethyl)-4-acyl-2-oxazoline-[protein] + ADP + phosphate + H(+)
